Pathway: glycine biosynthesis
Organism: Bradyrhizobium diazoefficiens (strain JCM 10833 / BCRC 13528 / IAM 13628 / NBRC 14792 / USDA 110)

Class: Amino-acid biosynthesis

Sub-pathway: glycine from L-serine
Step 1 of 1: Serine hydroxymethyltransferase, gene glyA (bll5033), UniProt P24060, EC 2.1.2.1
  (6R)-5,10-methylene-5,6,7,8-tetrahydrofolate + glycine + H2O = (6S)-5,6,7,8-tetrahydrofolate + L-serine [RHEA:15481]
  Cofactors: pyridoxal 5'-phosphate
  Location: Cytoplasm
  Evidence for the pathway: by sequence model
